A biosynthetic gene cluster
Organism: Rhizobium sp. AP16 (NCBI taxon 1144306)
Biosynthetic class: NRPS, Type I
Locus: AJVM01000074.1, positions 7793-28527
Annotation: completeness unknown, quality questionable.

Genes, in cluster order
PMI03_05096 (EJK79838.1; 128 aa, - strand): uncharacterized protein, 4-oxalocrotonate tautomerase
PMI03_05097 (EJK79839.1; 251 aa, - strand): putative thioesterase involved in non-ribosomal peptide biosynthesis. predicted role: biosynthetic, additional; domain order Thioesterase
PMI03_05098 (EJK79840.1; 35 aa, - strand): hypothetical protein
PMI03_05099 (EJK79841.1; 336 aa, - strand): fatty acid desaturase
PMI03_05100 (EJK79842.1; 1445 aa, + strand): amino acid adenylation enzyme/thioester reductase family protein. predicted role: biosynthetic; domain order Condensation_LCL - AMP-binding - PCP - PCP
PMI03_05101 (EJK79843.1; 4161 aa, + strand): amino acid adenylation enzyme/thioester reductase family protein. predicted role: biosynthetic; domain order Condensation_LCL - AMP-binding - PCP - Condensation_LCL - AMP-binding - PP-binding - PKS_KS(Hybrid-KS) - PKS_AT - PKS_DH2 - PKS_KR - PCP - Thioesterase
PMI03_05102 (EJK79844.1; 424 aa, + strand): arabinose efflux permease family protein. predicted role: transport

Assembly line
Module Unk01 on PMI03_05100 (NRPS type1): adenylation selecting isoleucine, valine [Structure-based inference; Homology; Heterologous expression]

References: PMID 24727275

This cluster makes syringolin A (MIBiG BGC0000436).

Compounds
syringolin A: C24H39N5O6, 493.2900 Da; SMILES CC(C)C(NC(=O)NC(C(C)C)C(=O)NC1\C=C/CCNC(=O)\C=C/C(NC1=O)C(C)C)C(O)=O; bioactivity: cytotoxic; database ids npatlas:NPA010377, pubchem:24978526